MNXR97331: Delta5 desaturase (18:1(9Z)/18:3(5Z,9Z,12Z)) (DGTS)

Reaction: 2 NADH (MNXM10) + Diacylglyceryl-N,N,N-trimethylhomoserine (18:1(9Z)/18:2(9Z,12Z)) (MNXM146378) + O2 (MNXM735438) = Diacylglyceryl-N,N,N-trimethylhomoserine (18:1(9Z)/18:3(5Z,9Z,12Z)) (MNXM146379) + 2 NAD(+) (MNXM8) + 2 H2O (WATER)
Not balanced or not checked.
Compounds:
- NADH (MNXM10; chebi:57945), C21H27N7O14P2, charge -2, SMILES NC(=O)C1=CN([C@@H]2O[C@H](COP(=O)([O-])OP(=O)([O-])OC[C@H]3O[C@@H](N4C=NC5=C4N=CN=C5N)[C@H](O)[C@@H]3O)[C@@H](O)[C@H]2O)C=CC1
- Diacylglyceryl-N,N,N-trimethylhomoserine (18:1(9Z)/18:2(9Z,12Z)) (MNXM146378; biggM:dgts1819Z1829Z12Z)
- O2 (MNXM735438; chebi:15379), O2, charge 0, SMILES O=O
- Diacylglyceryl-N,N,N-trimethylhomoserine (18:1(9Z)/18:3(5Z,9Z,12Z)) (MNXM146379; biggM:dgts1819Z1835Z9Z12Z)
- NAD(+) (MNXM8; chebi:57540), C21H26N7O14P2, charge -1, SMILES NC(=O)C1=CC=C[N+]([C@@H]2O[C@H](COP(=O)([O-])OP(=O)([O-])OC[C@H]3O[C@@H](N4C=NC5=C4N=CN=C5N)[C@H](O)[C@@H]3O)[C@@H](O)[C@H]2O)=C1
- H2O (WATER; mnx:WATER), H2O, charge 0, SMILES [H]O[H]

The same reaction in each source database:
- BiGG DGTSD5DS1819Z1835Z9Z12Z (Delta5 desaturase (18:1(9Z)/18:3(5Z,9Z,12Z)) (DGTS)): 2 H2O H2O + 2 Nicotinamide adenine dinucleotide + Diacylglyceryl-N,N,N-trimethylhomoserine (18:1(9Z)/18:3(5Z,9Z,12Z)) = 2 Nicotinamide adenine dinucleotide - reduced + O2 O2 + Diacylglyceryl-N,N,N-trimethylhomoserine (18:1(9Z)/18:2(9Z,12Z))
- ModelSEED rxn34934 (delta5 desaturase (18:1(9Z)/18:3(5Z,9Z,12Z)) (DGTS); R_DGTSD5DS1819Z1835Z9Z12Z): 2 NADH + O2 + 2 H+ + diacylglyceryl-N,N,N-trimethylhomoserine (18:1(9Z)/18:2(9Z,12Z)) = 2 H2O + 2 NAD + diacylglyceryl-N,N,N-trimethylhomoserine (18:1(9Z)/18:3(5Z,9Z,12Z))
